camalexin biosynthesis

Organisms with evidence: Arabidopsis thaliana col
Source: MetaCyc

Identifier: CAMALEXIN-SYN
Pathway class: Indole Phytoalexin Biosynthesis
Expected taxonomic range: Brassicales
References: PMID 19567707, 19567706, 15148388, 17073786, 17573535, 16766671, 9046593

Summary:
Camalexin is the main phytoalexin in Arabidopsis. It is involved in plant defense and has cancer-preventive property. The accumulation of camalexin in Arabidopsis is induced by a variety of microorganisms including bacteria, fungi and oomycetes.

Camalexin was previously proposed to be derived from indole-3-carboxaldehyde, independent of tryptophan. Recently, genetic evidence showed that camalexin is directly derived from tryptophan via indole-3-acetaldoxime, a branch point metabolite that also leads to the biosynthesis of secondary metabolites glucosinolates ( glucosinolate biosynthesis from tryptophan) and the plant hormone IAA ( indole-3-acetate biosynthesis II). Double-mutants of CYP79B2 and CYP79B3 were devoid of camalexin [PMID 15148388]. Indole-3-acetaldoxime is consequently converted to indole-3-acetonitrile (IAN) by CYP71A13 [PMID 17573535].

In vivo feeding experiments suggested that the thiazole ring of camalexin is derived from cysteine [PMID 9046593]. The exact steps of the thiazole ring formation remained elusive until recently. In a metabolomics study, the IAN conjugate Cys(IAN) was found to be an intermediate of camalexin biosynthesis. The formation of Cys(IAN) possibly proceeds via intermediates γGluCYs(IAN)Gly and γGluCYs(IAN). Accumulation of these three compounds was detected in CYP71B15 mutants in an in vivo feeding experiment [PMID 19567707]. CYP71B15 was previously shown to catalyze the last step of camalexin biosynthesis, converting dihydrocamalexin (DHCA) to camalexin. CYP71B15 is a novel plant enzyme in that it is the only known cytochrome P450 in plants results in simultaneous decarboxylation and introduction of a C-C double bond [PMID 16766671]. More interestingly, CYP71B15 is recently found a multifunctional enzyme that also catalyzes the NADPH-dependent conversions of Cys(IAN) to DHCA [PMID 19567706]. During the conversion of one molecule Cys(IAN) to DHCA, one molecule of cyanide is released. In planta accumulation of cyanide may shut down the CYP P450 catalyzed camalexin biosynthesis process and thus cyanide is possibly detoxified via the cyanide detoxification pathway ( cyanide detoxification I).

The biosynthetic pathway is coordinately induced, strictly localized to the site of pathogen infection [PMID 17073786].

Reaction steps:
1. L-tryptophan + oxygen + a reduced [NADPH-hemoprotein reductase] => N2-hydroxy-L-tryptophan + an oxidized [NADPH-hemoprotein reductase] + H2O + H+ (RXN-12061)
   enzyme: L-tryptophan N-monooxygenase [Fusarium incarnatum], encoded by APS8 (D2IKP1)
2. N2-hydroxy-L-tryptophan + oxygen + a reduced [NADPH-hemoprotein reductase] => N2,N2-dihydroxy-L-tryptophan + an oxidized [NADPH-hemoprotein reductase] + H2O (RXN-12062)
   enzyme: N-hydroxy-L-tryptophan N-monooxygenase [Arabidopsis thaliana], encoded by CYP79B2 (At4g39950), CYP79B3 (At2g22330)
3. H+ + N2,N2-dihydroxy-L-tryptophan => (E)-(indol-3-yl)acetaldehyde oxime + CO2 + H2O (RXN-12063; spontaneous)
   enzyme: N,N-dihydroxy-L-tryptophan carboxy-lyase [Arabidopsis thaliana], encoded by CYP79B2 (At4g39950), CYP79B3 (At2g22330)
4. (E)-(indol-3-yl)acetaldehyde oxime <=> (Z)-indol-3-ylacetaldoxime (RXN-19840)
   enzyme: indole-3-acetaldoxime dehydratase [Arabidopsis thaliana], encoded by CYP71A12, CYP71A13 (At2g30770)
5. (Z)-indol-3-ylacetaldoxime => (indole-3-yl)acetonitrile + H2O (RXN-19841)
   enzyme: indole-3-acetaldoxime dehydratase [Arabidopsis thaliana], encoded by CYP71A12, CYP71A13 (At2g30770)
6. (indole-3-yl)acetonitrile + oxygen + a reduced [NADPH-hemoprotein reductase] => 2-hydroxy-2-(1H-indol-3-yl)acetonitrile + H2O + an oxidized [NADPH-hemoprotein reductase] (RXN-19839)
   enzyme: indole-3-acetaldoxime dehydratase [Arabidopsis thaliana], encoded by CYP71A12, CYP71A13 (At2g30770)
7. 2-hydroxy-2-(1H-indol-3-yl)acetonitrile => dehydro(indole-3-yl)acetonitrile + H2O (RXN-19837)
   enzyme: indole-3-acetaldoxime dehydratase [Arabidopsis thaliana], encoded by CYP71A13 (At2g30770)
8. dehydro(indole-3-yl)acetonitrile + glutathione => (glutathion-S-yl)(1H-indol-3-yl)acetonitrile (EC 2.5.1.18; RXN-11663)
   enzyme: indole-3-acetonitrile glutathione transferase [Arabidopsis thaliana], encoded by GSTF6 (At1g02930)
9. (glutathion-S-yl)(1H-indol-3-yl)acetonitrile + H2O => (L-cysteinylglycin-S-yl)(1H-indol-3-yl)acetonitrile + L-glutamate (EC 3.4.19.16; RXN-11664)
   enzyme: indole-3-acetonitrile-glutatione conjugate γ-glutamyl peptidase [Arabidopsis thaliana], encoded by GGP3 (At4g30550), GGP1 (At4g30530)
10. (L-cysteinylglycin-S-yl)(1H-indol-3-yl)acetonitrile + H2O => 2-(cystein-S-yl)-2-(1H-indol-3-yl)-acetonitrile + glycine (EC 3.4.13.23; RXN-11665)
   no enzyme is linked to this step in the database
11. 2-(cystein-S-yl)-2-(1H-indol-3-yl)-acetonitrile + oxygen + a reduced [NADPH-hemoprotein reductase] => (R)-dihydrocamalexate + hydrogen cyanide + 2 H2O + an oxidized [NADPH-hemoprotein reductase] + H+ (RXN-11666)
   enzyme: dihydrocamalexate synthase [Arabidopsis thaliana], encoded by CYP71B15 (At3g26830)
12. (R)-dihydrocamalexate + a reduced [NADPH-hemoprotein reductase] + oxygen + H+ => camalexin + CO2 + 2 H2O + an oxidized [NADPH-hemoprotein reductase] (RXN-8275)
   enzyme: dihydrocamalexic acid decarboxylase [Arabidopsis thaliana], encoded by CYP71B15 (At3g26830)

Genes (9): APS8, CYP79B2, CYP79B3, CYP71A12, CYP71A13, GSTF6, GGP3, GGP1, CYP71B15
